Increased the early premature depolarizations during repolarization
Key event 2283, AOP-Wiki

Level of organisation: Cellular
Upstream events: Prolongation of Action Potential Duration; Prolongation of QT interval
Downstream events: Increased incidence of cardiovascular morbidity and mortality in the general population; Heart failure

Part of:
- Cardiac ion channels blockade  leading to  increased incidence of cardiovascular morbidity and mortality (AOP 519, as key event)
- Inhibition, Ether-a-go-go (ERG) Voltage-Gated Potassium Channel leading to heart failure (AOP 555, as key event)